Organism: Bartonella bacilliformis (strain ATCC 35685 / KC583 / Herrer 020/F12,63)

Member: 2-dehydro-3-deoxyphosphooctonate aldolase, gene kdsA (BARBAKC583_0531), UniProt A1US93, EC 2.5.1.55
  D-arabinose 5-phosphate + phosphoenolpyruvate + H2O = 3-deoxy-alpha-D-manno-2-octulosonate-8-phosphate + phosphate [RHEA:14053]
  Location: Cytoplasm
  Evidence for the pathway: by sequence model
Member: 3-deoxy-manno-octulosonate cytidylyltransferase, gene kdsB (BARBAKC583_1236), UniProt A1UU32, EC 2.7.7.38
  3-deoxy-alpha-D-manno-oct-2-ulosonate + CTP = CMP-3-deoxy-beta-D-manno-octulosonate + diphosphate [RHEA:23448]
  Location: Cytoplasm
  Evidence for the pathway: by sequence model

Pathway: lipopolysaccharide biosynthesis (bacterial outer membrane biogenesis) in Bartonella bacilliformis (strain ATCC 35685 / KC583 / Herrer 020/F12,63).
